yitGF
Bacillus subtilis 168, DBTBS 4.1

Genes
Genes Synonyms Direction Genome position Function COG ID
yitG
- 1175985..1177253 COG2814G
yitF
- 1174861..1175976 COG4948MR

Operon evidence: Genome analysis
Reference: Wang S, et al. (2006)

Promoters

Binding factor Regulation Location Absolute position Binding seq.(cis-element) Experimental evidence
SigG Promoter -40:+23 1177251..1177313 CGCTGAATAAACGAAGCCATCAGGGACATTCTAAGCAGAAGAAAAGGAGTGTGCTCTGAGATG Wang S, et al. (2006): AR, Race-PCR

Terminator

Terminator sequence Absolute position Position from stop codon Free energy [kcal/mol] Downstream of
TACAAGTGGGATGGCTCAGCCTATTAAGCTGGGCCATTTCTTTATTTTGAG
           >>>>>>>>>       <<<<<<<<<
1174852..1174876
-15..9
-17.6
yitF
